Sipa1l3 (MGI:MGI:1921456)
GO-CAM causal activity model. Organism: Mus musculus.

Annotated activities:
- Sipa1l3 acts causally upstream of or within hematopoietic progenitor cell differentiation [mutant phenotype: PMID 24029230]